Coal Ash
Rattus norvegicus, Comparative Toxicogenomics Database, MeSH D060729

Coal Ash results in increased expression of mRNA:
- Fndc3a, Icam1, Il1b, Timp1 (PMID 11114790)
- Ccl2, Mmp7, Tnf (PMID 14569496)
- Cxcl2, Il6, Nos2 (PMID 10484457)
- Col1a1, Tgfb1 (PMID 17081114)

Coal Ash results in increased phosphorylation of protein:
- Mapk1, Mapk3 (PMID 17081114)

Coal Ash results in decreased expression of mRNA:
- Mmp9, Tnf (PMID 17081114)

Coal Ash results in increased expression of protein:
- Crp (PMID 19479011)

Coal Ash results in increased activity of protein:
- Por (PMID 4049429)

Interactions in context:
- [Coal Ash results in increased abundance of Air Pollutants] which results in decreased expression of AR mRNA (PMID 35867597)
- [Coal Ash results in increased abundance of Air Pollutants] which results in increased expression of AREG mRNA (PMID 35867597)
- [Coal Ash results in increased abundance of Air Pollutants] which results in decreased expression of BAD mRNA (PMID 35867597)
- [Coal Ash results in increased abundance of Air Pollutants] which results in decreased expression of BDNF mRNA (PMID 35867597)
- 1,3-dimethylthiourea inhibits the reaction [Coal Ash results in increased expression of CCL2 mRNA] (PMID 14569496)
- [Coal Ash results in increased abundance of Air Pollutants] which results in increased expression of CXCL1 mRNA (PMID 35867597)
- [Coal Ash results in increased abundance of Air Pollutants] which results in increased expression of CXCL1 protein (PMID 35867597)
- 1,3-dimethylthiourea inhibits the reaction [Coal Ash results in increased expression of CXCL2 mRNA] (PMID 10484457, 14569496)
- [Coal Ash results in increased abundance of Air Pollutants] which results in increased expression of CXCL2 mRNA (PMID 35867597)
- [Coal Ash results in increased abundance of Air Pollutants] which results in decreased expression of EEF1A1 mRNA (PMID 35867597)
- [Coal Ash results in increased abundance of Air Pollutants] which results in increased expression of FKBP5 mRNA (PMID 35867597)
- [Coal Ash results in increased abundance of Air Pollutants] which results in decreased expression of HSD11B1 mRNA (PMID 35867597)
- [Coal Ash results in increased abundance of Air Pollutants] which results in decreased expression of HSD11B2 mRNA (PMID 35867597)
- [Coal Ash results in increased abundance of Air Pollutants] which results in increased expression of IL1B protein (PMID 35867597)
- [Coal Ash results in increased abundance of Air Pollutants] which results in decreased expression of IL33 mRNA (PMID 35867597)
- 1,3-dimethylthiourea inhibits the reaction [Coal Ash results in increased expression of IL6 mRNA] (PMID 10484457, 14569496)
- [Coal Ash results in increased abundance of Air Pollutants] which results in increased expression of IL6 mRNA (PMID 35867597)
- [Coal Ash results in increased abundance of Air Pollutants] which results in increased expression of IL6 protein (PMID 35867597)
- [Coal Ash results in increased abundance of Air Pollutants] which results in decreased expression of LHB protein (PMID 35867597)
- 1,3-dimethylthiourea inhibits the reaction [Coal Ash results in increased expression of MMP7 mRNA] (PMID 14569496)
- SB 203580 inhibits the reaction [Coal Ash results in decreased expression of MMP9 mRNA] (PMID 17081114)
- Sirolimus inhibits the reaction [Coal Ash results in decreased expression of MMP9 mRNA] (PMID 17081114)
- [Coal Ash results in increased abundance of Air Pollutants] which results in decreased expression of NMUR1 mRNA (PMID 35867597)
- [Coal Ash results in increased abundance of Air Pollutants] which results in decreased expression of SLC6A15 mRNA (PMID 35867597)
- U 0126 inhibits the reaction [Coal Ash results in increased expression of TGFB1 mRNA] (PMID 17081114)
- 1,3-dimethylthiourea inhibits the reaction [Coal Ash results in increased expression of TNF mRNA] (PMID 14569496)
- [Coal Ash results in increased abundance of Air Pollutants] which results in increased expression of TNF mRNA (PMID 35867597)
- [Coal Ash results in increased abundance of Air Pollutants] which results in increased expression of TNF protein (PMID 35867597)
- [Coal Ash results in increased abundance of Air Pollutants] which results in decreased expression of TSHB protein (PMID 35867597)
- [Coal Ash results in increased abundance of Air Pollutants] which results in decreased expression of VIPR2 mRNA (PMID 35867597)

Effects on cell and tissue processes:
- [Coal Ash affects glutathione metabolic process] which results in decreased abundance of Glutathione, in Trachea, Epithelial Cells, Cells, Cultured (PMID 10484457)
- Coal Ash results in increased negative regulation of fibroblast proliferation, in Heart Ventricles, Fibroblasts, Cells, Cultured (PMID 17081114)
- [[Coal Ash results in increased abundance of Air Pollutants] which results in increased positive regulation of epinephrine secretion] which results in increased abundance of Epinephrine, in Plasma (PMID 35867597)
- [Coal Ash results in increased abundance of Air Pollutants] which results in increased positive regulation of macrophage activation, in Macrophages, Alveolar (PMID 35867597)
- [Coal Ash affects reactive oxygen species metabolic process] which results in increased abundance of Reactive Oxygen Species, in Heart Ventricles, Fibroblasts, Cells, Cultured (PMID 17081114)
- [[Coal Ash results in increased abundance of Air Pollutants] which affects thyroid hormone metabolic process] which results in decreased abundance of Triiodothyronine, in Serum (PMID 35867597)
